# hsa-miR-6882-5p

Organism: Homo sapiens
Source: miRTarBase
Content: experimentally tested microRNA to target interactions; genes are those of the organism named

Weak evidence from HITS-CLIP, PMID 19536157 (5):
- ARL14EPL (ARF like GTPase 14 effector protein like)
- BTLA (B and T lymphocyte associated)
- IGFBP5 (insulin like growth factor binding protein 5)
- TFAP2C (transcription factor AP-2 gamma)
- TP53 (tumor protein p53)

Weak evidence from HITS-CLIP, PMID 23313552 (2):
- CEMIP2 (cell migration inducing hyaluronidase 2)
- MYO1F (myosin IF)

Weak evidence from HITS-CLIP, PMID 23824327 (2):
AP5M1 FOXR2

Weak evidence from PAR-CLIP, HITS-CLIP, PMID 21572407 (1):
VAC14

Weak evidence from PAR-CLIP, PMID 20371350 (10):
COX6A1 COX6A1P2 FOXO3 GID4 GRPEL2 PNRC2 PPP1CC RPS16 SKP2 TES

Weak evidence from PAR-CLIP, PMID 21572407 (12):
- ACP1 (acid phosphatase 1)
- YOD1 (YOD1 deubiquitinase)
- RHEBP1 (RHEB pseudogene 1)
- CHIC1 (cysteine rich hydrophobic domain 1)
- JCAD (junctional cadherin 5 associated)
- LURAP1L (leucine rich adaptor protein 1 like)
- ZXDA (zinc finger X-linked duplicated A)
- CALM1 (calmodulin 1)
- ATP5MJ (ATP synthase membrane subunit j)
- RDH11 (retinol dehydrogenase 11)
- CITED2 (Cbp/p300 interacting transactivator with ED-rich tail 2)
- IER3IP1 (immediate early response 3 interacting protein 1)

Weak evidence from PAR-CLIP, PMID 22012620 (6):
ATXN7L1, C2CD5, CLDN11, DSTYK, SERPINE1, STARD4

Weak evidence from PAR-CLIP, PMID 22100165 (3):
- TXN (thioredoxin)
- VKORC1L1 (vitamin K epoxide reductase complex subunit 1L1)
- EXD2 (exonuclease 3'-5' domain containing 2)

Weak evidence from PAR-CLIP, PMID 23446348 (6):
- ZNF512B (zinc finger protein 512B)
- WEE1 (WEE1 G2 checkpoint kinase)
- SH3GLB1 (SH3 domain containing GRB2 like, endophilin B1)
- MFSD6 (major facilitator superfamily domain containing 6)
- SAR1A (secretion associated Ras related GTPase 1A)
- FNBP1L (formin binding protein 1 like)

Weak evidence from PAR-CLIP, PMID 23592263 (12):
AKIRIN1, CREBRF, E2F2, FAM107B, KCTD10, MRPL12, NUFIP2, PCSK9, RHOB, SOX4, USP6NL, VPS36

Weak evidence from PAR-CLIP, PMID 24398324 (4):
PLEKHF2 ADAM17 SRRT BTG2

Weak evidence from PAR-CLIP, PMID 26701625 (2):
- TUBB2A (tubulin beta 2A class IIa)
- IFNLR1 (interferon lambda receptor 1)

Weak evidence from PAR-CLIP, PMID 27292025 (4):
- B3GALNT2 (beta-1,3-N-acetylgalactosaminyltransferase 2)
- PRR5-ARHGAP8 (PRR5-ARHGAP8 readthrough)
- RAP2C (RAP2C, member of RAS oncogene family)
- HCCS (holocytochrome c synthase)
